The Bis(imidazolyl) or (guanidino)-functionalized Bis(Choloyl) Conjugate (BCC) Family (TC 2.B.26)
============================================================

Transporter Classification Database family. Class 2: Electrochemical Potential-driven Transporters; subclass 2.B: Nonribosomally synthesized porters.

A bis(imidazolyl)-functionalized bis(choloyl) conjugate was synthesized and assessed for its transmembrane anionophoric activity by means of the chloride ion selective electrode technique and pyranine assays (Li et al. 2016). This conjugate mediated the symport of a proton and an anion. It was found to exhibit much higher anionophoric activity than the analogue without imidazolyl groups, revealing a role of the imidazolyl groups in the anion transport process.

A rigid bis(choloyl) conjugate functionalized with guanidino groups has been synthesized and fully characterized on the basis of NMR (1H and 13C) and ESI MS (LR and HR) data. Its transmembrane ionophoric activity across egg-yolk l-α-phosphatidylcholine-based liposomal membranes was investigated by means of chloride ion selective electrode technique and pH discharge assay (Deng et al. 2015). The data indicated that under the assay conditions used, this conjugate was capable of promoting the transport of anions, presumably via a cation/anion symport process. A Hill analysis reveals that two molecules of this compound are assembled into the transport-active species.